# NADPH:acceptor oxidoreductase
KEGG reaction R00282

Equation
Acceptor + NADPH + H+ <=> Reduced acceptor + NADP+

Compounds
NADPH (C00005, C21H30N7O17P3)
NADP+ (C00006, C21H29N7O17P3)
Acceptor (C00028)
Reduced acceptor (C00030)
H+ (C00080, H)

Substrate-product pairs
NADPH / NADP+ (RC00001)

Enzymes
NADPH dehydrogenase (EC 1.6.99.1)

Orthologs
NADPH2 dehydrogenase (K00354): budding yeast OYE2, OYE3

Cross-references
RHEA: 13152
